Curated chemical-gene interactions, Comparative Toxicogenomics Database
Organism: Sus scrofa

Interactions in context:
- GNRH1 protein results in increased abundance of the compound (PMID 15833593)

Compound: Inositol Phosphates (MeSH D007295)
